Nucleotide salvage defects

Organism: Homo sapiens
Source: Reactome R-HSA-9734207

Defects in APRT and HGPRT lead to synthesis of 2,8-dioxo-adenine and overproduction of uric acid, respectively, associated with kidney damage and other symptoms (Bollée et al. 2012; Fu & Jinnah 2012). Defects in ADA lead to accumulation of (deoxy)adenosine and consequent severe combined immunodeficiency (Akeson et al. 1988).
References, PMID: 22157001, 22700886, 3182793

Part of: Diseases of nucleotide metabolism
Child pathways:
- Defective ADA disrupts (deoxy)adenosine deamination
- Defective APRT disrupts adenine salvage
- Defective HPRT1 disrupts guanine and hypoxanthine salvage

Genes (sub-pathways included) (3): ADA, APRT, HPRT1